Pathway figure: IR780-ZnS@HSA Nanoparticles Induce Pyroptosis and Activate cGAS-STING for Triple-Negative Breast Cancer Therapy
Paper: Leveraging the crosstalk between cGAS-STING and pyroptosis by nanomedicine to enhance antitumor immunity. Yumin Wang, et al. J Nanobiotechnology. 2026;24(NA). PMC13227771, F11

Caption: IR780-ZnS@HSA Nanoparticles Induce Pyroptosis and Activate cGAS-STING for Triple-Negative Breast Cancer Therapy. Under photodynamic/photothermal therapy (PDT/PTT), self-assembled albumin nanoparticles generate ROS, inducing mitochondrial damage and caspase-3/GSDME -mediated pyroptosis. Pyroptosis releases DAMPs and tumor antigens, promoting DC maturation and T-cell activation. Concurrently, cytosolic DNA from damaged cells activates the cGAS-STING pathway, amplifying type I interferon production and establishing a synergistic immunotherapy loop
